OptFlux repository model iTO977: Citrate cycle (TCA cycle)
Organism: Saccharomyces cerevisiae S288C
13 reactions and 15 genes.

1. Isocitrate dehydrogenase [NADP], cytoplasmic (IDP2_1), EC 1.1.1.42
   isocitrate_C6H8O7 + NADP(+)_C21H28N7O17P3 -> oxalosuccinate_C6H6O7 + NADPH_C21H30N7O17P3  (cytoplasm)
   Genes: IDP2

2. Isocitrate dehydrogenase [NADP], cytoplasmic (IDP2_2), EC 1.1.1.42
   oxalosuccinate_C6H6O7 -> 2-oxoglutarate_C5H6O5 + CO2_CO2  (cytoplasm)
   Genes: IDP2

3. Citrate synthase, peroxisomal (CIT2), EC 2.3.3.1
   acetyl-CoA_C23H38N7O17P3S + oxaloacetate_C4H4O5 -> coenzyme A_C21H36N7O16P3S + citrate_C6H8O7  (peroxisome)
   Genes: CIT2

4. Citrate synthase, mitochondrial (CIT1), EC 2.3.3.1
   acetyl-CoA_C23H38N7O17P3S + oxaloacetate_C4H4O5 -> coenzyme A_C21H36N7O16P3S + citrate_C6H8O7  (mitochondrion)
   Genes: CIT1 or CIT3

5. Aconitate hydratase, mitochondrial (ACO1), EC 4.2.1.3
   citrate_C6H8O7 <-> isocitrate_C6H8O7  (mitochondrion)
   Genes: ACO2 or ACO1

6. Isocitrate dehydrogenase [NADP], mitochondrial (IDP1_1), EC 1.1.1.42
   NADP(+)_C21H28N7O17P3 + isocitrate_C6H8O7 -> NADPH_C21H30N7O17P3 + oxalosuccinate_C6H6O7  (mitochondrion)
   Genes: IDP1

7. Isocitrate dehydrogenase [NADP], mitochondrial (IDP1_2), EC 1.1.1.42
   oxalosuccinate_C6H6O7 -> CO2_CO2 + 2-oxoglutarate_C5H6O5  (mitochondrion)
   Genes: IDP1

8. Alpha-ketoglutarate dehydrogenase (KGD1), EC 1.2.4.2
   2-oxoglutarate_C5H6O5 + NAD(+)_C21H27N7O14P2 + coenzyme A_C21H36N7O16P3S -> CO2_CO2 + succinyl-CoA_C25H40N7O19P3S + NADH_C21H29N7O14P2  (mitochondrion)
   Genes: (KGD2 and LPD1) and KGD1

9. Succinyl-CoA ligase [ADP-forming] subunit beta, mitochondrial (LSC2), EC 6.2.1.5
   succinate_C4H6O4 + ATP_C10H16N5O13P3 + coenzyme A_C21H36N7O16P3S <-> phosphate_H3O4P + succinyl-CoA_C25H40N7O19P3S + ADP_C10H15N5O10P2  (mitochondrion)
   Genes: LSC2

10. Succinyl-CoA ligase [ADP-forming] subunit alpha, mitochondrial (LSC1), EC 6.2.1.5
   ATP_C10H16N5O13P3 + coenzyme A_C21H36N7O16P3S + itaconate_C5H6O4 <-> phosphate_H3O4P + itaconyl-CoA_C26H40N7O19P3S + ADP_C10H15N5O10P2  (mitochondrion)
   Genes: LSC1

11. Isocitrate dehydrogenase [NAD] subunit 1, mitochondrial (IDH1), EC 1.1.1.41
   NAD(+)_C21H27N7O14P2 + isocitrate_C6H8O7 -> CO2_CO2 + 2-oxoglutarate_C5H6O5 + NADH_C21H29N7O14P2  (mitochondrion)
   Genes: IDH1 and IDH2

12. Isocitrate dehydrogenase [NADP] (IDP3_1), EC 1.1.1.42
   isocitrate_C6H8O7 + NADP(+)_C21H28N7O17P3 -> oxalosuccinate_C6H6O7 + NADPH_C21H30N7O17P3  (peroxisome)
   Genes: IDP3

13. Isocitrate dehydrogenase [NADP] (IDP3_2), EC 1.1.1.42
   oxalosuccinate_C6H6O7 -> CO2_CO2 + 2-oxoglutarate_C5H6O5  (peroxisome)
   Genes: IDP3

Genes: LSC1, LSC2, IDP1, ACO2, ACO1, IDP2, CIT2, CIT1, CIT3, IDP3, KGD2, LPD1, KGD1, IDH1, IDH2